Colanic acid biosynthesis (SEED subsystem)

A scenario is the conversion of a defined substrate into a defined product. Each reaction list is pooled over the scenarios named above it and their alternative paths, so a single conversion may use only some of its reactions.

Scenario: GDP mannose to GDP fucose
  GDP-mannose => H2O + GDP-4-dehydro-D-rhamnose (EC 4.2.1.47)
  NADP + GDP-L-fucose <=> NADPH + H+ + GDP-4-dehydro-D-rhamnose (EC 1.1.1.271)